Reactions and enzymes of one metabolic pathway
1. H2CO3 = CO2 + H2O
   enzyme: carbonic anhydrase (EC 4.2.1.1) [Homo sapiens CA12, CA13, CA14, CA1, CA2, CA3, CA4, CA5A, CA5B, CA6, CA7, CA9; Mus musculus Ca12, Ca13, Ca14, Ca15, Ca1, Ca2, Ca3, Ca4, Ca5a, Ca5b, Ca6, Ca7; Saccharomyces cerevisiae S288C NCE103; Escherichia coli K-12 can, cynT; Arabidopsis thaliana ACA1, ACA2, ACA3, ACA4, ACA5, ACA6, ACA7, ACA8, BCA1, BCA2, BCA3, BCA4; Bacillus subtilis subsp. subtilis str. 168 ytiB, yvdA]; monodehydroascorbate reductase (NADH) (EC 1.6.5.4) [Arabidopsis thaliana MDAR1, MDAR2, MDAR3, MDAR4, MDAR5]
   note: A zinc protein.; natural substrates
   ids: KEGG R00132; MetaCyc RXN0-5224; SABIO-RK 703; BRENDA BR3383
2. cyanate + HCO3- + H+ = carbamate + CO2
   enzyme: no enzyme assigned; cyanase (EC 4.2.1.104) [Escherichia coli K-12 cynS; Arabidopsis thaliana CYN]
   note: first step of two-step reaction (see R10079, R03546+R07316)   bicarbonate is recycled (see R10092); This enzyme, which is found in bacteria and plants, is used to decompose cyanate, which can be used as the sole source of nitrogen [|CITS: [7768821][10801492]|. The reaction can be considered as the reverse of 'carbamate = cyanate + H2O', where this is assisted by reaction with bicarbonate and carbon dioxide |CITS: [3110153]|, and hence is classified in sub-subclass 4.2.1. Bicarbonate functions as a recycling substrate |CITS: [3110153]|.; natural substrates
   ids: KEGG R03546; MetaCyc R524-RXN; BRENDA BR48801
3. carbamate + H+ = NH3 + CO2
   enzyme: cyanase (EC 4.2.1.104) [Escherichia coli K-12 cynS; Arabidopsis thaliana CYN]; ureidoacrylate amidohydrolase (EC 3.5.1.110) [Escherichia coli K-12 rutB];  (EC SPONTANEOUS)
   note: spontaneous   the second step of two-step reaction (see R12625, R09980+R07316 / R12623, R12624+R07316 / R10079, R03546+R07316); natural substrates
   ids: KEGG R07316; MetaCyc RXN0-5222; BRENDA BR48802
Gene names in square brackets are Swiss-Prot proteins with that EC number.

Pathway: cyanate degradation (MetaCyc pathway; reactions matched in BKMS-react)